Relations of Homo sapiens RASGRP1 in PhosphoSitePlus, through Pathway Commons

RASGRP1 has its phosphorylation controlled by PRKCQ [PMID 9819387, 15657177, 15899849].